Compound: 2,5-Dihydrophenylalanine
KEGG compound C08273
Also called: L-2,5-Dihydrophenylalanine

Properties
  Formula: C9H13NO2
  Exact mass: 167.0946
  Mol weight: 167.20

Cross-references
  CAS: 16055-12-2
  PubChem: 10472
  ChEBI: 27940
  KNApSAcK: C00001354
  NIKKAJI: J82.477A J88.630K
